Pathway: N-acetylmuramate degradation
Organism: Synechococcus elongatus (strain ATCC 33912 / PCC 7942 / FACHB-805) (Anacystis nidulans R2)

Class: Amino-sugar metabolism

Member: N-acetylmuramic acid 6-phosphate etherase, gene murQ (Synpcc7942_2577), UniProt O33701, EC 4.2.1.126
  N-acetyl-D-muramate 6-phosphate + H2O = N-acetyl-D-glucosamine 6-phosphate + (R)-lactate [RHEA:26410]
  Evidence for the pathway: by sequence model
